A pathway in Mus musculus.

Steps of the pathway (the order is not curated; it follows the arrows of the diagram):
1. Kat2b -> Ptf1a (PMID 18834332)
2. Ptf1a is linked to High level
3. Ptf1a -> Acinar-specific genes (with Rbpjl; PMID 17938243)
4. Ptf1a -> Nkx6-1 (PMID 18519637)
5. Ptf1a -> Prox1 (PMID 18519637)
6. Ptf1a -> Pancreas specification (PMID 18519637)
7. High level -| Endocrine pancreas (PMID 18519637)
8. High level -> Exocrine pancreas (PMID 18519637)
9. Nkx6-1 -> Endocrine pancreas (PMID 9603781, 10938085)
10. Prox1 -> Endocrine pancreas (PMID 16122728)
11. Ctnnb1 -> Ptf1a (PMID 17222338)
12. Fgf10 -> Ptf1a (PMID 16386727)
13. miR-18a (Mir18) -| Ptf1a (Our unpublished data)
14. miR-145 (Mir145a) -| Ptf1a (Our unpublished data)
15. miR-495 (Mir495) -| Ptf1a (Our unpublished data)
16. Notch1 -> Hes1 (PMID 16201968)
17. Hes1 -| Ptf1a (PMID 16201968)
18. Rbpj -> Pdx1 (with Ptf1a; PMID 17803961, 17403901)
19. Pdx1 -> Pancreas specification
20. Rbpj -> Hes1 (PMID 17849436)
21. Rbpj -> Rbpjl (with Ptf1a; PMID 17938243)
22. Rbpj -> Pdx1 (PMID 17849436)
23. Pdx1 -> Exocrine pancreas
24. Low level is linked to Ptf1a
25. Low level -> Endocrine pancreas (PMID 18519637)
26. Chymotrypsinogen -> Exocrine pancreas

Gene products (14): Pdx1, Rbpj, Mir495, Nkx6-1, Ctnnb1, Hes1, Prox1, Notch1, Fgf10, Kat2b, Mir145a, Rbpjl, Mir18, Ptf1a

Pathway name: Ptf1a related regulatory pathway
Mus musculus pathway, WikiPathways WP201
Classified as: transcription factor mediated signaling pathway

By summarizing published data together with our own results, this pathway shows a complicated relationships between transcriptional factors, miRNAs and some functional genes which are correlated together to generate a whole sight in early mouse development centered around Ptf1a, although there are some hypothetical relationships and the distinct development of dorsal and ventral pancreas in very early stage is neglected.

Diagram labels: Symbols:; Documented interaction, positive; Proved interaction from our study, negative; Documented interaction, not in mouse
References:
- Fujikura, J et al. (2007) Rbp-j regulates expansion of pancreatic epithelial cells and their differentiation into exocrine cells during mouse development Dev Dyn. PMID 17849436
- Dong, P D et al. (2008) Graded levels of Ptf1a differentially regulate endocrine and exocrine fates in the developing pancreas Genes Dev. PMID 18519637
- Miyatsuka, T et al. (2007) Ptf1a and RBP-J cooperate in activating Pdx1 gene expression through binding to Area III Biochem Biophys Res Commun. PMID 17803961
- Wiebe, P O et al. (2007) Ptf1a binds to and activates area III, a highly conserved region of the Pdx1 promoter that mediates early pancreas-wide Pdx1 expression Mol Cell Biol. PMID 17403901
- Junfeng Wang et al. (2005) Prox1 activity controls pancreas morphogenesis and participates in the production of "secondary transition" pancreatic endocrine cells Developmental Biology. PMID 16122728
- Oster A et al. (1998) Rat endocrine pancreatic development in relation to two homeobox gene products (Pdx-1 and Nkx 6.1) J Histochem Cytochem. PMID 9603781
- Watada H et al. (2000) Transcriptional and Translational Regulation of -Cell Differentiation Factor Nkx6.1 J Biol Chem. PMID 10938085
- Ghosh, B et al. (2006) Interactions between hairy/enhancer of split-related proteins and the pancreatic transcription factor Ptf1-p48 modulate function of the PTF1 transcriptional complex Biochem J. PMID 16201968
- Jacquemin, P et al. (2006) An endothelial-mesenchymal relay pathway regulates early phases of pancreas development Dev Biol. PMID 16386727
- Masui, T et al. (2007) Early pancreatic development requires the vertebrate Suppressor of Hairless (RBPJ) in the PTF1 bHLH complex Genes Dev. PMID 17938243
- Wells, J M et al. (2007) Wnt/beta-catenin signaling is required for development of the exocrine pancreas BMC Dev Biol. PMID 17222338
- Rodolosse, A et al. (2008) P/CAF modulates the activity of the transcription factor p48/PTF1a involved in pancreatic acinar differentiation Biochem J. PMID 18834332